Kinetic measurements of one enzymatic reaction
Clostridium perfringens: exo-alpha-sialidase (EC 3.2.1.18).
  forward direction; pH 5.5, 37 °C; Km(Neu5Ac-alpha2->3Gal-beta1->4GlcNAc-beta1->3Gal-beta1->4GlcNAc-beta1->3Gal-beta1->4Glc-beta1->1'Cer) 0.04 M, concentration(unknown compound) 8.333e-08 katal l^-1, concentration(Neu5Ac-alpha2->3Gal-beta1->4GlcNAc-beta1->3Gal-beta1->4GlcNAc-beta1->3Gal-beta1->4Glc-beta1->1'Cer) 0 to 0.025 M
Also curated for: Clostridium perfringens EC 3.2.1.18 exo-alpha-sialidase (PMID 1692829).

Reaction: H2O + Neu5Ac-alpha2->3Gal-beta1->4GlcNAc-beta1->3Gal-beta1->4GlcNAc-beta1->3Gal-beta1->4Glc-beta1->1'Cer <-> N-Acetylneuraminate + Gal-beta1->4GlcNAc-beta1->3Gal-beta1->4GlcNAc-beta1->3Gal-beta1->4Glc-beta1->1'Cer (SABIO-RK)
MetaNetX Reaction: MNXR132319